# IL2RA
Organism: Homo sapiens
Protein name: Interleukin-2 receptor subunit alpha

Ligands in cell-cell communication lists:
1. IL2 (Interleukin-2): listed by Baccin 2019 (via LIANA), CellCall (via LIANA), CellTalkDB, ConnectomeDB2025, EMBRACE (via LIANA), Guide to Pharmacology (via LIANA), HPMR (via LIANA), LRdb, NicheNet v1, NicheNet v2, OmniPath ligrecextra, Pavlicev 2017, Qiao 2014, Ramilowski 2015, connectomeDB2020, iTALK; secreted ligand; literature supported; stimulation; cytokine; PMID 15265897, 1993646, 1500859, 2487683, 3108674, 8894436, 16477002, 15933202, 6815536, 8260650, 17032757, 15178252, 3116143, 12649439, 8960125, 35631447, 16293754, 1940342, 36459543, 8580082, 3095922
2. ICAM1 (Intercellular adhesion molecule 1): listed by CellTalkDB, Cellinker (via LIANA), ConnectomeDB2025, EMBRACE (via LIANA), LIANA consensus, LRdb, NicheNet v1, NicheNet v2, OmniPath ligrecextra, Ramilowski 2015, connectomeDB2020, iTALK; plasma membrane ligand; literature supported; predicted; PMID 1976256
3. IL15 (Interleukin-15): listed by CellCall (via LIANA), CellTalkDB, EMBRACE (via LIANA), LIANA consensus, LRdb, NicheNet v2, OmniPath ligrecextra, Ramilowski 2015, connectomeDB2020, iTALK; secreted ligand; literature supported; cytokine; PMID 8734356
4. IL1RN (Interleukin-1 receptor antagonist protein): listed by Guide to Pharmacology (via LIANA), OmniPath ligrecextra; inhibition
5. L-Fucose: listed by MetaLinksDB; metabolite binding; score 800
6. PIK3CB (Phosphatidylinositol 4,5-bisphosphate 3-kinase catalytic subunit beta isoform): listed by NicheNet v1; predicted